(3S)-3-[2-Methyl-3-(3-methylbut-2-en-1-yl)oxiran-2-yl]-4-methylidenecyclohexan-1-one
KEGG compound C22628
Also called: 5-Keto-cordycol

[Properties]
  Formula: C15H22O2
  Exact mass: 234.1620
  Mol weight: 234.33

[Reactions]
  (5R)-Hydroxy-(+)-exo-beta-bergamotene + Oxygen <=> (3S)-3-[2-Methyl-3-(3-methylbut-2-en-1-yl)oxiran-2-yl]-4-methylidenecyclohexan-1-one + H2O (R13119, EC 1.14.14.184)
  (3S)-3-[2-Methyl-3-(3-methylbut-2-en-1-yl)oxiran-2-yl]-4-methylidenecyclohexan-1-one + [Reduced NADPH---hemoprotein reductase] + Oxygen <=> 5-Dehydro-6-demethoxyfumagillol + [Oxidized NADPH---hemoprotein reductase] + H2O (R13120, EC 1.14.14.184)

[Cross-references]
  PubChem: 497619987
